Reaction: 3-hydroxybenzoate + a reduced two electron carrier + O2 = 2,3-dihydroxybenzoate + Acceptor + H2O
Not balanced or not checked.
Compounds:
- 3-hydroxybenzoate (MNXM1091763; chebi:16193), C7H5O3, charge -1, SMILES O=C([O-])C1=CC=CC(O)=C1
- a reduced two electron carrier (MNXM36; metacycM:Donor-H2), H4*, charge 0, SMILES [H][*]([H])([H])[H]
- O2 (MNXM735438; chebi:15379), O2, charge 0, SMILES O=O
- 2,3-dihydroxybenzoate (MNXM455; chebi:36654), C7H5O4, charge -1, SMILES O=C([O-])C1=C(O)C(O)=CC=C1
- Acceptor (MNXM8975; keggC:C00028)
- H2O (WATER; mnx:WATER), H2O, charge 0, SMILES [H]O[H]

The same reaction in each source database:
- MetaCyc: dioxygen + a reduced two electron carrier + 3-hydroxybenzoate => H2O + an oxidized electron carrier + 2,3-dihydroxybenzoate
- ModelSEED: O2 + 3-Hydroxybenzoate + Donor-H2 = H2O + 2,3-Dihydroxybenzoate + Acceptor

Names: 3-hydroxybenzoate 2-hydroxylase; 3-HBA-2-hydroxylase; 3-HYDROXYBENZOATE-2-MONOOXYGENASE-RXN.c; 3-hydroxybenzoate 2-monooxygenase; 3-hydroxybenzoate,hydrogen-donor:oxygen oxidoreductase (2-hydroxylating)
EC numbers: 1.14.99.23 (3-hydroxybenzoate 2-monooxygenase)
Source identifiers: MetaCyc 3-HYDROXYBENZOATE-2-MONOOXYGENASE-RXN, ModelSEED rxn17755
MetaNetX MNXR115232
